Published model iCB925: Cell wall biosynthesis
Organism: an organism that the file does not name
1 reaction and 1 gene.
The model file names no subsystems; reactions are grouped by the subsystem or pathway that their identifiers have in BiGG, VMH, KEGG or MetaCyc, so a group may be only a fragment of its pathway.

1. UAPGRx
   h + nadh + uaccg -> nad + uamr  (cytoplasm)
   Genes: Cbei_4858